Text mining of the figure suggests these Homo sapiens genes: TRAF2, CLTC, TRAF3, TRAF5, TNFSF11, CLTA, TNFRSF11B, TNFRSF11A, TRAF6, TRAF4, TRAF7, CLTB, TRAF1

Caption: Members of the RANK signaling pathway. RANK is a member of the TNFR superfamily that is essential for osteoclastogenesis and function. After binding, TRAF adaptor proteins are recruited to the receptor complex to activate downstream intracellular mediators. Like the other member of the TNFR family, RANK binds RANKL as a trimer to activate intracellular signaling pathways. OPG, a decoy receptor, negatively regulates this pathway by binding and inactivating RANKL.
Paper: Signaling pathways in osteogenesis and osteoclastogenesis: Lessons from cranial sutures and applications to regenerative medicine. Justin B. Maxhimer, et al. Genes Dis. 2015 Mar;2(1):57-68. PMC4425620, F4
Pathway figure: Members of the RANK signaling pathway
